Organism: Lactobacillaceae
Source: RegPrecise 3
Regulator type: Transcription factor
Genomes: Lactobacillus plantarum WCFS1 (2 genes); Lactobacillus sakei subsp. sakei 23K (2 genes); Lactobacillus casei ATCC 334 (2 genes); Lactobacillus rhamnosus GG (2 genes)
Most common sites: CTGGTACCGGTTTCAC, CTGGGACGCGTTTCAT, CTGAAACGCGTTACAG, CTGTAACGCGTTACAC

Regulated gene orthologs, most conserved first:
- ccpB (Sugar utilization transcriptional regulator CcpB, LacI family): 4 of 4 genomes (lp_2602, LSA1554, LSEI_2269, LGG_02273)
- ywbB (Predicted sugar phosphate hydrolase, HAD superfamily): 4 of 4 genomes (lp_2601, LSA1553, LSEI_2268, LGG_02272)

Regulog: CcpB - Lactobacillaceae
Biological process: unknown
Regulator family: LacI
